Relations of Homo sapiens SULT2A1 in KEGG, through Pathway Commons
Pathway Commons derived these pairs by rule from the database's reactions. Any PMIDs belong to those reactions, and may not test the pair.

SULT2A1 catalyses a step that follows the step catalysed by BPNT1; DHCR7; GAL3ST1; LIPA; PAPSS2 [PMID 1588921, 2268288, 6950087, 7589785, 7678732, 7779757 and 23 more]; SOAT1.
SULT2A1 catalyses a step that precedes the step catalysed by GAL3ST1.